MNXR146924: acyl-CoA:glycine N-acyltransferase

Reaction: glycine (MNXM29) + Acyl-CoA (MNXM729259) = CoA (MNXM727276) + an N-acylglycine (MNXM96375)
Not balanced or not checked.
Compounds:
- glycine (MNXM29; chebi:57305), C2H5NO2, charge 0, SMILES [NH3+]CC(=O)[O-]
- Acyl-CoA (MNXM729259; keggC:C00040), C22H35N7O17P3S*, charge 0, SMILES [*]C(=O)SCCNC(=O)CCNC(=O)[C@H](O)C(C)(C)COP(=O)(O)OP(=O)(O)OC[C@H]1O[C@@H](N2C=NC3=C2N=CN=C3N)[C@H](O)[C@@H]1OP(=O)(O)O
- CoA (MNXM727276; chebi:57287), C21H32N7O16P3S, charge -4, SMILES CC(C)(COP(=O)([O-])OP(=O)([O-])OC[C@H]1O[C@@H](N2C=NC3=C2N=CN=C3N)[C@H](O)[C@@H]1OP(=O)([O-])[O-])[C@@H](O)C(=O)NCCC(=O)NCCS
- an N-acylglycine (MNXM96375; chebi:57670), C3H3NO3*, charge -1, SMILES [*]C(=O)NCC(=O)[O-]
EC numbers: 2.3.1.13 (glycine N-acyltransferase)

The same reaction in each source database:
- KEGG R00395 (acyl-CoA:glycine N-acyltransferase): Acyl-CoA + Glycine <=> CoA + N-Acylglycine
